Reaction: 3-hydroxy-(5Z,8Z,11Z,14Z)-eicosatetraenoyl-CoA + NAD(+) = 3-oxo-(5Z,8Z,11Z,14Z)-eicosatetraenoyl-CoA + NADH
Not balanced or not checked.
Compounds:
- 3-hydroxy-(5Z,8Z,11Z,14Z)-eicosatetraenoyl-CoA (MNXM1091785; biggM:3heico581114coa)
- NAD(+) (MNXM8; chebi:57540), C21H26N7O14P2, charge -1, SMILES NC(=O)C1=CC=C[N+]([C@@H]2O[C@H](COP(=O)([O-])OP(=O)([O-])OC[C@H]3O[C@@H](N4C=NC5=C4N=CN=C5N)[C@H](O)[C@@H]3O)[C@@H](O)[C@H]2O)=C1
- 3-oxo-(5Z,8Z,11Z,14Z)-eicosatetraenoyl-CoA (MNXM1091876; biggM:3oeico581114coa)
- NADH (MNXM10; chebi:57945), C21H27N7O14P2, charge -2, SMILES NC(=O)C1=CN([C@@H]2O[C@H](COP(=O)([O-])OP(=O)([O-])OC[C@H]3O[C@@H](N4C=NC5=C4N=CN=C5N)[C@H](O)[C@@H]3O)[C@@H](O)[C@H]2O)C=CC1

The same reaction in each source database:
- BiGG: H+ + Nicotinamide adenine dinucleotide - reduced + 3-oxo-(5Z,8Z,11Z,14Z)-eicosatetraenoyl-CoA = Nicotinamide adenine dinucleotide + 3-hydroxy-(5Z,8Z,11Z,14Z)-eicosatetraenoyl-CoA

Names: 3-hydroxacyl-CoA dehydrogenase (20:4 3-hydroxy-(5Z,8Z,11Z,14Z))

Source identifiers: BiGG HADH204_3H5Z8Z11Z14Z_x
MetaNetX MNXR158057
